Organism: Homo sapiens

Regulation collected from pathway and interaction resources:
AR (Androgen receptor) regulates transcription of [this gene product] [HTRIdb; PMID 20610535]
FOXP3 (Forkhead box protein P3) regulates transcription of [this gene product] [HTRIdb; PMID 20554955]

Intercellular roles and location: intracellular

Target: WDR70
Identifier: Q9NW82
Protein name: WD repeat-containing protein 70